Pathway: UDP-N-acetyl-alpha-D-glucosamine biosynthesis
Organism: Xanthomonas oryzae pv. oryzae (strain KACC10331 / KXO85)

Class: Nucleotide-sugar biosynthesis

Sub-pathway: N-acetyl-alpha-D-glucosamine 1-phosphate from alpha-D-glucosamine 6-phosphate (route II)
Step 2 of 2: Bifunctional protein GlmU, gene glmU (XOO0736), UniProt Q5H4Y0, EC 2.7.7.23, 2.3.1.157
  alpha-D-glucosamine 1-phosphate + acetyl-CoA = N-acetyl-alpha-D-glucosamine 1-phosphate + CoA + H(+) [RHEA:13725]
  N-acetyl-alpha-D-glucosamine 1-phosphate + UTP + H(+) = UDP-N-acetyl-alpha-D-glucosamine + diphosphate [RHEA:13509]
  Cofactors: Mg(2+)
  Location: Cytoplasm
  Evidence for the pathway: by sequence model

Sub-pathway: UDP-N-acetyl-alpha-D-glucosamine from N-acetyl-alpha-D-glucosamine 1-phosphate
Step 1 of 1: Bifunctional protein GlmU, gene glmU (XOO0736), UniProt Q5H4Y0, EC 2.7.7.23, 2.3.1.157
  alpha-D-glucosamine 1-phosphate + acetyl-CoA = N-acetyl-alpha-D-glucosamine 1-phosphate + CoA + H(+) [RHEA:13725]
  N-acetyl-alpha-D-glucosamine 1-phosphate + UTP + H(+) = UDP-N-acetyl-alpha-D-glucosamine + diphosphate [RHEA:13509]
  Cofactors: Mg(2+)
  Location: Cytoplasm
  Function: Catalyzes the last two sequential reactions in the de novo biosynthetic pathway for UDP-N-acetylglucosamine (UDP-GlcNAc). The C-terminal domain catalyzes the transfer of acetyl group from acetyl coenzyme A to glucosamine-1-phosphate (GlcN-1-P) to produce N-acetylglucosamine-1-phosphate (GlcNAc-1-P), which is converted into UDP-GlcNAc by the transfer of uridine 5-monophosphate (from uridine 5-triphosphate), a reaction catalyzed by the N-terminal domain.
  Evidence for the pathway: by sequence model
